NDUFV3
Organism: Homo sapiens
Identifier: P56181
Protein name: NADH dehydrogenase [ubiquinone] flavoprotein 3, mitochondrial

Regulation collected from pathway and interaction resources:
1. CCNB1+CDK1 complex activates NDUFV3 [SIGNOR; PMID 24746669]
2. CDK1 (Cyclin-dependent kinase 1) activates NDUFV3 [PhosphoSite, SIGNOR; PMID 24746669]
3. Signalling regulators without a cited paper, each activates NDUFV3: ESR1, FOXA1 [Wang]
4. Phosphorylation at Ser105 by CDK1 [PhosphoSite]
5. Binding partners, no direction known: NDUFV1 [HINT, IntAct; PMID 24344204, 28844695, 33961781, 30021884]; PHYHIP [HPRD, SPIKE; PMID 16169070]

Intercellular roles and location: intracellular